Protein: RMI2 (RecQ mediated genome instability 2)
Species: Homo sapiens
Database: PhosphoSitePlus regulatory sites
Protein type: DNA replication
UniProt: Q96E14

Modified sites with a known effect (1):
- S112 phosphorylation: MGVVQACsPEPCLQA | domain RMI2 | process: cell cycle regulation | note: genome stability | PMID 24108125
